quinelorane
Mus musculus, Comparative Toxicogenomics Database, MeSH C047726

Interactions in context:
- CCKBR protein affects the reaction [[quinelorane binds to and results in increased activity of DRD2 protein] which results in decreased abundance of Cyclic AMP] (PMID 11880531)
- [quinelorane binds to and results in increased activity of DRD2 protein] which results in decreased abundance of Cyclic AMP (PMID 11880531)
